Biosynthesis of pyxipyrrolone A, pyxipyrrolone B in Pyxidicoccus sp. MCy9557

Organism: Pyxidicoccus sp. MCy9557 (NCBI taxon 2012863)
Biosynthetic class: NRPS, Type I; PKS
Locus: KY765914.1
Annotation: completeness unknown, quality questionable.

Compounds
pyxipyrrolone A: C29H39NO5, 481.2828 Da; SMILES CC(C)[C@@H](O)C(C)/C=C/C=C/C=C(\C)/[C@]1(C)C2CC[C@@H](O)[C@H](C)C=2C2C(=O)NC(=C)C=2[C@@]1([H])C(O)=O; database ids npatlas:NPA01468
pyxipyrrolone B: C28H37NO5, 467.2672 Da; SMILES CC[C@@H](O)C(C)/C=C/C=C/C=C(\C)/[C@]1(C)C2CC[C@@H](O)[C@H](C)C=2C2C(=O)NC(=C)C=2[C@@]1([H])C(O)=O; database ids npatlas:NPA03051

Genes, in cluster order
ASA76626.1 (95 aa, + strand): transposase
ASA76627.1 (75 aa, + strand): HTH domain containing protein
ASA76628.1 (134 aa, + strand): transposase
ASA76629.1 (126 aa, + strand): transposase
ASA76630.1 (577 aa, + strand): transposase
pyxD (ASA76631.1; 3828 aa, + strand): polyketide synthase. predicted role: biosynthetic; domain order PKS_KS(Trans-AT-KS) - Trans-AT_docking - ACP_beta - PKS_KS(Trans-AT-KS) - Trans-AT_docking - PKS_DH2 - PKS_KR - PKS_PP - PKS_KS(Trans-AT-KS) - ACP - Trans-AT_docking - cMT - PKS_PP
pyxE (ASA76632.1; 1883 aa, + strand): polyketide synthase non-ribosomal peptide synthetase hybrid. predicted role: biosynthetic; domain order PKS_KS(Trans-AT-KS) - Trans-AT_docking - PKS_PP - Condensation_LCL - AMP-binding - PCP
pyxF (ASA76633.1; 1210 aa, + strand): polyketide synthase. predicted role: biosynthetic, additional; domain order PKS_KS(Hybrid-KS) - PKS_DHt - PKS_KR - PCP
pyxG (ASA76634.1; 240 aa, + strand): putative hydrolase. predicted role: biosynthetic, additional
pyxH (ASA76635.1; 158 aa, + strand): hypothetical protein
pyxI (ASA76636.1; 1194 aa, + strand): malonyl-CoA acyl carrier protein transacylase. predicted role: biosynthetic; domain order PKS_AT - PKS_AT
pyxK (ASA76637.1; 84 aa, + strand): acyl carrier protein. predicted role: biosynthetic, additional; domain order PP-binding
pyxL (ASA76638.1; 417 aa, + strand): ketosynthase. predicted role: biosynthetic; domain order PKS_KS(Iterative-KS)
pyxM (ASA76639.1; 412 aa, + strand): hydroxymethylglutaryl-CoA synthase. predicted role: biosynthetic, additional
pyxN (ASA76640.1; 268 aa, + strand): enoyl-CoA hydratase. predicted role: biosynthetic, additional; domain order ECH
pyxO (ASA76641.1; 246 aa, + strand): enoyl-CoA hydratase. predicted role: biosynthetic, additional; domain order ECH
pyxA (ASA76642.1; 4053 aa, + strand): polyketide synthase. predicted role: biosynthetic; domain order PKS_KS(Trans-AT-KS) - PP-binding - PKS_KS(Trans-AT-KS) - Trans-AT_docking - ACP - PKS_KS(Trans-AT-KS) - Trans-AT_docking - PKS_DH2 - PKS_KR - cMT - PKS_PP
pyxB (ASA76643.1; 2146 aa, + strand): polyketide synthase. predicted role: biosynthetic; domain order PKS_KS(Trans-AT-KS) - Trans-AT_docking - ACP - PKS_KS(Trans-AT-KS) - Trans-AT_docking - PKS_DH2
pyxC (ASA76644.1; 2375 aa, + strand): polyketide synthase. predicted role: biosynthetic; domain order PKS_KR - PP-binding - PKS_KS(Trans-AT-KS) - Trans-AT_docking - PKS_DH2 - PKS_KR - cMT - PKS_PP
pyxP (ASA76645.1; 211 aa, - strand): reductase. predicted role: biosynthetic, additional; domains RmlD_sub_bind
pyxQ (ASA76646.1; 490 aa, + strand): non-heme iron dependent dioxygenase
pyxR (ASA76647.1; 447 aa, + strand): ABC transporter like protein. predicted role: biosynthetic, additional; domains APH
pyxS (ASA76648.1; 485 aa, + strand): geranylgeranyl reductase like protein
pyxT (ASA76649.1; 513 aa, + strand): isorenierate synthase like protein. predicted role: biosynthetic, additional; domains DAO
ASA76650.1 (293 aa, + strand): endonuclease/exonuclease
ASA76651.1 (221 aa, + strand): sugar O-acetyltransferase
ASA76652.1 (372 aa, + strand): sugar ABC transporter substrate binding protein. predicted role: transport; domains Poly_export

References: PMID 28590072